Proliferating cell nuclear antigen (PCNA, UniProt P12004)

Organism: Homo sapiens

Regulation
CDC2-PCNA-CCNB1-GADD45B complex activates (+) [G1/S-specific cyclin-D1:Cyclin-dependent kinase 4:Proliferating cell nuclear antigen]
Proliferating cell nuclear antigen activates (+) [G1/S-specific cyclin-D1:Cyclin-dependent kinase 4:Proliferating cell nuclear antigen]
[G1/S-specific cyclin-D1:Cyclin-dependent kinase 4:Proliferating cell nuclear antigen] activates (+) [Retinoblastoma-associated protein:Transcription factor E2F1]
[Cyclin-dependent kinase 2:Proliferating cell nuclear antigen:G1/S-specific cyclin-E1] activates (+) [Retinoblastoma-associated protein:Transcription factor E2F1]